Mechanisms regulating endothelial PCSK9 expression under  atherogenic conditions
Endothelial Cell-Derived PCSK9 in Atherosclerosis: Pathophysiological Roles and Therapeutic Perspectives. Pei Wang, et al. Rev Cardiovasc Med. 2025 Oct;26(10). PMC12593728, F2

Mechanisms regulating endothelial PCSK9 expression under atherogenic conditions. This schematic depicts the regulatory mechanisms governing PCSK9 expression in ECs. Under homeostatic conditions, PCSK9 is predominantly synthesized by the liver and small intestine, while its expression in endothelial and immune cells remains low. Under atherosclerotic conditions, PCSK9 expression in ECs is markedly upregulated, particularly within atherosclerotic plaques. Inflammatory stimuli—including oxidized ox-LDL, proinflammatory cytokines (e.g., TNF-α, IL-1β, LPS), and disturbed shear stress—activate the NF-κB signaling pathway, thereby promoting PCSK9 transcription. ROS generated by disturbed flow further enhance PCSK9 expression and upregulate lectin-like oxidized low-density lipoprotein receptor-1 (LOX-1), establishing a positive feedback loop that amplifies endothelial inflammation and promotes atherogenesis. ox-LDL, oxidized low-density lipoprotein; TNF-α, tumor necrosis factor-α; IL-1β, interleukin-1β; LPS, lipopolysaccharide; NF-κB, nuclear factor kappa B; LOX-1, low-density lipoprotein receptor-1; ECs, endothelial cells. The figure was created with BioRender
